geranylgeraniol
Danio rerio, Comparative Toxicogenomics Database, MeSH C017338

Effects on cell and tissue processes:
- geranylgeraniol inhibits the reaction [triphenyl phosphate results in increased pericardium morphogenesis], in Embryo, Nonmammalian, Pericardium (PMID 29529285)
